Candidate Homo sapiens genes, from OCR of the figure and alias matching: HRG, RETNLB, SPP1, CTSE, MMP12, IL1B, CCR1, CCR5, EPHB1, BAG1, AREG, IL6, STAT3, ATF3, FOS, CEBPB, EDN1, NR4A1, JUN, EGR1, PTGS2, HCCS, DZIP1, MGA, APBB2, GPATCH8, ZNF292, ISOC1, ZMIZ1, ZFP36L1, NIN, TTC28, PUM1, HECTD1, DYNC1LI2, DCLRE1A, NPEPPS, MYO10, HTATIP2, PPP1R15A, DPH5, ORAI2, GLIPR1, PMM1, DFFB, GTF3C3, MPI, CTSW, MRPS23

Caption: Pathway analysis of toll like receptor 4 (TLR4)-dependent basal lung transcriptomics. Analysis of upstream and downstream regulator effects on Tlr4-dependent basal lung genes (moderated t test, P < 0.01) indicates a role for reduced immune response (A) and increased vasculogenesis and tissue development (B) networks in Tlr4-mutant C3H/HeJ (HeJ, Tlr4Lps-d) compared with Tlr4-normal C3H/HeOuJ (OuJ, Tlr4Lps-n) mice. TLR4-dependent genes were predicted to inhibit p53 (Tp53), which may play an essential role in cell death and survival, cellular maintenance, and development in HeJ lungs (C, Network score 49). Color intensity of the genes (green or red) indicates fold difference in HeJ relative to OuJ.
Paper: Toll-like receptor 4-mediated respiratory syncytial virus disease and lung transcriptomics in differentially susceptible inbred mouse strains. Jacqui Marzec, et al. Physiol Genomics. 2019 Dec 1;51(12):630-643. PMC6962593, F3
Pathway figure: Toll like receptor 4 (TLR4)-dependent basal lung transcriptomics
